Peptidoglycan biosynthesis in Corynebacterium diphtheriae (strain ATCC 700971 / NCTC 13129 / Biotype gravis)

Class: Cell wall biogenesis

Member: D-alanine--D-alanine ligase, gene ddl (DIP1131), UniProt Q6NHK6, EC 6.3.2.4
  2 D-alanine + ATP = D-alanyl-D-alanine + ADP + phosphate + H(+) [RHEA:11224]
  Cofactors: Mg(2+), Mn(2+)
  Location: Cytoplasm
  Function: Cell wall formation.
  Evidence for the pathway: by sequence model
Member: Phospho-N-acetylmuramoyl-pentapeptide-transferase, gene mraY (DIP1601), UniProt Q6NGC5, EC 2.7.8.13
  UDP-N-acetyl-alpha-D-muramoyl-L-alanyl-gamma-D-glutamyl-meso-2,6-diaminopimeloyl-D-alanyl-D-alanine + di-trans,octa-cis-undecaprenyl phosphate = di-trans,octa-cis-undecaprenyl diphospho-N-acetyl-alpha-D-muramoyl-L-alanyl-D-glutamyl-meso-2,6-diaminopimeloyl-D-alanyl-D-alanine + UMP [RHEA:28386]
  Cofactors: Mg(2+)
  Location: Cell membrane; Multi-pass membrane protein
  Function: Catalyzes the initial step of the lipid cycle reactions in the biosynthesis of the cell wall peptidoglycan: transfers peptidoglycan precursor phospho-MurNAc-pentapeptide from UDP-MurNAc-pentapeptide onto the lipid carrier undecaprenyl phosphate, yielding undecaprenyl-pyrophosphoryl-MurNAc-pentapeptide, known as lipid I.
  Evidence for the pathway: by sequence model
Member: UDP-N-acetylglucosamine 1-carboxyvinyltransferase, gene murA (DIP1887), UniProt Q6NFK1, EC 2.5.1.7
  phosphoenolpyruvate + UDP-N-acetyl-alpha-D-glucosamine = UDP-N-acetyl-3-O-(1-carboxyvinyl)-alpha-D-glucosamine + phosphate [RHEA:18681]
  Location: Cytoplasm
  Evidence for the pathway: by sequence model
Member: UDP-N-acetylenolpyruvoylglucosamine reductase, gene murB (DIP0384), UniProt P61434, EC 1.3.1.98
  UDP-N-acetyl-alpha-D-muramate + NADP(+) = UDP-N-acetyl-3-O-(1-carboxyvinyl)-alpha-D-glucosamine + NADPH + H(+) [RHEA:12248]
  Cofactors: FAD
  Location: Cytoplasm
  Evidence for the pathway: by sequence model
Member: UDP-N-acetylmuramate--L-alanine ligase, gene murC (DIP1597), UniProt P61677, EC 6.3.2.8
  UDP-N-acetyl-alpha-D-muramate + L-alanine + ATP = UDP-N-acetyl-alpha-D-muramoyl-L-alanine + ADP + phosphate + H(+) [RHEA:23372]
  Location: Cytoplasm
  Function: Cell wall formation.
  Evidence for the pathway: by sequence model
Member: UDP-N-acetylmuramoylalanine--D-glutamate ligase, gene murD (DIP1600), UniProt Q6NGC6, EC 6.3.2.9
  UDP-N-acetyl-alpha-D-muramoyl-L-alanine + D-glutamate + ATP = UDP-N-acetyl-alpha-D-muramoyl-L-alanyl-D-glutamate + ADP + phosphate + H(+) [RHEA:16429]
  Location: Cytoplasm
  Evidence for the pathway: by sequence model
Member: UDP-N-acetylglucosamine--N-acetylmuramyl-(pentapeptide) pyrophosphoryl-undecaprenol N-acetylglucosamine transferase, gene murG (DIP1598), UniProt Q6NGC8, EC 2.4.1.227
  di-trans,octa-cis-undecaprenyl diphospho-N-acetyl-alpha-D-muramoyl-L-alanyl-D-glutamyl-meso-2,6-diaminopimeloyl-D-alanyl-D-alanine + UDP-N-acetyl-alpha-D-glucosamine = di-trans,octa-cis-undecaprenyl diphospho-[N-acetyl-alpha-D-glucosaminyl-(1->4)]-N-acetyl-alpha-D-muramoyl-L-alanyl-D-glutamyl-meso-2,6-diaminopimeloyl-D-alanyl-D-alanine + UDP + H(+) [RHEA:31227]
  Location: Cell membrane; Peripheral membrane protein; Cytoplasmic side
  Evidence for the pathway: by sequence model
Member: Glutamate racemase, gene murI (DIP1853), UniProt Q6NFN4, EC 5.1.1.3
  L-glutamate = D-glutamate [RHEA:12813]
  Function: Provides the (R)-glutamate required for cell wall biosynthesis.
  Evidence for the pathway: by sequence model
